Pathway: pyridoxal 5'-phosphate salvage
Organism: Escherichia coli O7:K1 (strain IAI39 / ExPEC)

Class: Cofactor metabolism

Sub-pathway: pyridoxal 5'-phosphate from pyridoxal
Step 1 of 1: Pyridoxine/pyridoxal/pyridoxamine kinase, gene pdxK (ECIAI39_2564), UniProt B7NPV5, EC 2.7.1.35
  pyridoxal + ATP = pyridoxal 5'-phosphate + ADP + H(+) [RHEA:10224]
  pyridoxine + ATP = pyridoxine 5'-phosphate + ADP + H(+) [RHEA:25108]
  pyridoxamine + ATP = pyridoxamine 5'-phosphate + ADP + H(+) [RHEA:25104]
  Cofactors: Mg(2+)
  Function: B6-vitamer kinase involved in the salvage pathway of pyridoxal 5'-phosphate (PLP). Catalyzes the phosphorylation of pyridoxine (PN), pyridoxal (PL), and pyridoxamine (PM), forming their respective 5'-phosphorylated esters, i.e. PNP, PLP and PMP.
  Evidence for the pathway: by sequence model

Sub-pathway: pyridoxamine 5'-phosphate from pyridoxamine
Step 1 of 1: Pyridoxine/pyridoxal/pyridoxamine kinase, gene pdxK (ECIAI39_2564), UniProt B7NPV5, EC 2.7.1.35
  pyridoxal + ATP = pyridoxal 5'-phosphate + ADP + H(+) [RHEA:10224]
  pyridoxine + ATP = pyridoxine 5'-phosphate + ADP + H(+) [RHEA:25108]
  pyridoxamine + ATP = pyridoxamine 5'-phosphate + ADP + H(+) [RHEA:25104]
  Cofactors: Mg(2+)
  Evidence for the pathway: by sequence model

Sub-pathway: pyridoxal 5'-phosphate from pyridoxamine 5'-phosphate
Step 1 of 1: Pyridoxine/pyridoxamine 5'-phosphate oxidase, gene pdxH (ECIAI39_1417), UniProt B7NTZ4, EC 1.4.3.5
  pyridoxamine 5'-phosphate + O2 + H2O = pyridoxal 5'-phosphate + H2O2 + NH4(+) [RHEA:15817]
  pyridoxine 5'-phosphate + O2 = pyridoxal 5'-phosphate + H2O2 [RHEA:15149]
  Cofactors: FMN
  Evidence for the pathway: by sequence model

Sub-pathway: pyridoxine 5'-phosphate from pyridoxine
Step 1 of 1: Pyridoxine/pyridoxal/pyridoxamine kinase, gene pdxK (ECIAI39_2564), UniProt B7NPV5, EC 2.7.1.35
  pyridoxal + ATP = pyridoxal 5'-phosphate + ADP + H(+) [RHEA:10224]
  pyridoxine + ATP = pyridoxine 5'-phosphate + ADP + H(+) [RHEA:25108]
  pyridoxamine + ATP = pyridoxamine 5'-phosphate + ADP + H(+) [RHEA:25104]
  Cofactors: Mg(2+)
  Evidence for the pathway: by sequence model

Sub-pathway: pyridoxal 5'-phosphate from pyridoxine 5'-phosphate
Step 1 of 1: Pyridoxine/pyridoxamine 5'-phosphate oxidase, gene pdxH (ECIAI39_1417), UniProt B7NTZ4, EC 1.4.3.5
  pyridoxamine 5'-phosphate + O2 + H2O = pyridoxal 5'-phosphate + H2O2 + NH4(+) [RHEA:15817]
  pyridoxine 5'-phosphate + O2 = pyridoxal 5'-phosphate + H2O2 [RHEA:15149]
  Cofactors: FMN
  Function: Catalyzes the oxidation of either pyridoxine 5'-phosphate (PNP) or pyridoxamine 5'-phosphate (PMP) into pyridoxal 5'-phosphate (PLP).
  Evidence for the pathway: by sequence model
